5-L-Glutamyl amino acid (cpd12298) in ModelSEED biochemistry

formula C7H10N2O5R, charge -1, mass 202.0; SMILES *C(NC(=O)CC[C@H]([NH3+])C(=O)[O-])C(=O)[O-]

Synonyms: 5-L-GLUTAMYL-AMINO-ACID; L-gamma-Glutamyl amino acid; an alpha-(5-L-glutamyl)-amino acid; an alpha-(gamma-L-glutamyl)-amino acid

KEGG C03363; MetaCyc 5-L-GLUTAMYL-AMINO-ACID; ChEBI 77644

Formed in:
- Amino acid + (5-L-Glutamyl)-peptide <=> Peptide + 5-L-Glutamyl amino acid (rxn06608, EC 2.3.2.2)
- Leukotriene C4 + Amino acid <=> LTD4 + 5-L-Glutamyl amino acid (rxn11577, EC 2.3.2.2)
- alpha-Amino acid + 5-L-GLUTAMYL-PEPTIDE <=> H+ + 5-L-Glutamyl amino acid + Peptides-holder (rxn47766)
- alpha-Amino acid + an N-terminal (5-L-glutamyl)-[peptide] <=> 5-L-Glutamyl amino acid + N-terminal L-alpha-aminoacyl-[peptide] (rxn49578)